gliomedin
KEGG ortholog K16364
Symbol: GLDN

Pathways:
- IgSF CAM signaling (map04517)

Diseases:
- Lethal congenital contractural syndrome (H00865)

Genes in model organisms:
- Homo sapiens (human): GLDN
- Mus musculus (house mouse): Gldn
- Caenorhabditis elegans (nematode): cof-2, unc-122
- Rattus norvegicus (rat): Gldn
- Danio rerio (zebrafish): gldn

References:
- Graveel CR et al. Identification and characterization of CRG-L2, a new marker for liver tumor development. Oncogene 22:1730-6 (2003) PMID:12642876
- Feinberg K et al. A glial signal consisting of gliomedin and NrCAM clusters axonal Na+ channels during the formation of nodes of Ranvier. Neuron 65:490-502 (2010) PMID:20188654
